Kinase: Prkaa1 (protein kinase, AMP-activated, alpha 1 catalytic subunit)
Species: Mus musculus
Database: PhosphoSitePlus kinase-substrate dataset
Notation: residue and position, then seven residues on each side, with modifiable residues in lower case

Substrates (58):
- Acaca (acetyl-Coenzyme A carboxylase alpha): S79 FHMRSsMsGLHLVKQ (in vivo, human kinase); S79 FHMRSsMsGLHLVKQ (in vivo)
- Atp6v1a (ATPase, H+ transporting, lysosomal V1 subunit A): S384 YLGARLAsFYERAGR in ATP-synt_ab (in vivo and in vitro, human kinase)
- Becn1 (beclin 1, autophagy related): S91 ARMMsTEsANsFTLI (in vivo)
- Braf (B-Raf proto-oncogene, serine/threonine kinase): S766 PKIHRSAsEPsLNRA (in vivo, human kinase)
- Ccdc88a (coiled coil domain containing 88A): S245 PGMKRTEsRQHLSVE (in vivo)
- Cdkn1b (cyclin dependent kinase inhibitor 1B): T197 KPGLRRQt_______ (in vitro, human kinase); T170 QNkRANRtEENVsDG (in vitro, rat kinase); S83 WQEVERGsLPEFyYR (in vitro, rat kinase); T197 KPGLRRQt_______ (in vitro, rat kinase)
- Clip1 (CAP-GLY domain containing linker protein 1): S311 AsLKRsPsAssLSSM (in vivo, human kinase)
- Cnbp (cellular nucleic acid binding protein): T173 GHLARECtIEAtA__ in zf-CCHC (in vitro, human kinase); T173 GHLARECtIEAtA__ in zf-CCHC (in vivo)
- Crtc2 (CREB regulated transcription coactivator 2): S171 sALNRtSsDsALHTs in TORC_M (in vitro, rat kinase)
- Cry1 (cryptochrome circadian regulator 1): S71 ANLRKLNsRLFVIRG in DNA_photolyase (in vivo, human kinase)
- Cycs (cytochrome c, somatic): T29 EKGGKHktGPNLHGL in Cytochrom_C (in vivo)
- Dnm1l (dynamin 1-like): S643 VPVARKLsAREQRDC (in vivo, human kinase)
- Dync1i2 (dynein cytoplasmic 1 intermediate chain 2): S81 PIVPPPMsPssKsVs (in vivo and in vitro, human kinase)
- Foxo3 (forkhead box O3): S412 GLMQRGSsFPYTAKs (in vivo, human kinase)
- Gabbr2 (gamma-aminobutyric acid type B receptor subunit 2): S783 VtsVNQAsTSRLEGL in GBR2_CC (in vivo)
- Gapvd1 (GTPase activating protein and VPS9 domains 1): S902 ERLVRsRssDIVSsV (in vivo, human kinase)
- Gatad2a (GATA zinc finger domain containing 2A): S96 KSEKRPPsPDVIVLs (in vitro, human kinase)
- Gckr (glucokinase regulatory protein): S481 QKFQRELsTKWVLNT (in vivo and in vitro)
- Gfpt1 (glutamine fructose-6-phosphate transaminase 1): S259 CGLsRVDsttCLFPV (in vivo and in vitro)
- Gsdmd (gasdermin D): S46 CLLNRKFsSSRFWKP (in vivo and in vitro, human kinase)
- H2bc15 (H2B clustered histone 15): S36 RKRsRkEsysVyVyk in Histone (in vivo)
- Hoxb9 (homeobox B9): T133 GELLKQGtPEYSLET in Hox9_act (in vivo and in vitro, human kinase)
- Hsf1 (heat shock factor 1): S121 NIKRKVTsVstLKSE (in vivo and in vitro, human kinase)
- Irs1 (insulin receptor substrate 1): S789 QHLRLSSsSGRLRYT (in vitro, rat kinase)
- Kcnma1 (potassium large conductance calcium-activated channel, subfamily M, alpha member 1): S722 GRSERDCsCMSGRVR (in vitro, human kinase)
- Klc1 (kinesin light chain 1): S520 EsMEKRRsREsLNMD (in vitro)
- Klf10 (Kruppel-like transcription factor 10): T188 DNSFRRRtHGNVEAT (in vivo, human kinase); T188 DNSFRRRtHGNVEAT (in vitro)
- Lipe (lipase E, hormone sensitive type): S559 ESMRRsVsEAALAQP (in vivo and in vitro, human kinase); S559 ESMRRsVsEAALAQP (in vivo)
- Map4 (microtubule-associated protein 4): S914 SVRsKVGstENIKHQ in Tubulin-binding (in vitro, human kinase); S914 SVRsKVGstENIKHQ in Tubulin-binding (in vivo)
- Med1 (mediator complex subunit 1): S671 sPLERQNsssGsPRM (in vitro, human kinase); S771 QRMVRLsssDsIGPD (in vitro, human kinase); S811 GtPVRDSsSSGHSQS (in vitro, human kinase)
- Mff (mitochondrial fission factor): S129 GRLKRERsMsENAVR in Miff (in vivo); S146 GQLVRNDsMyGIsNL in Miff; Miff (in vivo); S146 GQLVRNDsIVtPsPP in Miff (in vivo)
- Mtor (mechanistic target of rapamycin kinase): T2446 NKRsRtRtDsysAGQ (in vivo and in vitro, human kinase)
- Nfe2l2 (nuclear factor, erythroid derived 2, like 2): S550 HLLKRRLsTLYLEVF in bZIP_Maf (in vitro, human kinase)
- Nr2c2 (nuclear receptor subfamily 2, group C, member 2): S351 HVISRDQstPIIEVE (in vivo and in vitro, human kinase)
- Nudt14 (nudix hydrolase 14): T141 TDLRRVAtYMSGVGL in NUDIX (in vivo)
- Pak2 (p21 (RAC1) activated kinase 2): S20 APPVRMSstIFSTGG (in vivo)
- Pde4b (phosphodiesterase 4B, cAMP specific): S304 KKLMHsssLNNtSIS (in vitro, human kinase); S125 sFLYRSDsDyDLsPK (in vitro, human kinase); S118 GHSQRREsFLYRSDs (in vitro, human kinase); S304 KKLMHsssLNNtSIS (in vivo)
- Pdlim5 (PDZ and LIM domain 5): S177 TPLHLSAsGLHVSAN (in vivo, human kinase); S177 TPLHLSAsGLHVSAN (in vivo); S177 TPLHLSAsGLHVSAN (in vitro, rat kinase)
- Pikfyve (phosphoinositide kinase, FYVE type zinc finger containing): S307 PARNRsAsItNLsLD (in vivo and in vitro); S48 PFKSAYSsFVNLFRF (in vitro)
- Pnpla2 (patatin-like phospholipase domain containing 2): S406 VELRRAQsLPsVPLS (in vivo and in vitro, human kinase); S406 VELRRAQsLPsVPLS (in vivo)
- Prkn (parkin RBR E3 ubiquitin protein ligase): S9 IVFVRFNsSYGFPVE in ubiquitin (in vivo and in vitro, human kinase)
- Rb1 (RB transcriptional corepressor 1): S804 IyIsPLksPyKIsEG in Rb_C (in vitro, human kinase); S804 IyIsPLksPyKIsEG in Rb_C (in vivo)
- Rptor (regulatory associated protein of MTOR, complex 1): S792 DKMRRVSsYSALNSL (in vivo, human kinase); S722 PRLRsVssyGNIRAV (in vivo); S792 DKMRRVSsYSALNSL (in vivo)
- Sirt7 (sirtuin 7): T264 EAAsKADtILCLGSS in SIR2 (in vivo, human kinase); T264 EAAsKADtILCLGSS in SIR2 (in vitro)
- Skp2 (S-phase kinase-associated protein 2): S256 ATLLSSCsRLDELNL (in vivo and in vitro, human kinase)
- Slc12a1 (solute carrier family 12, member 1): S126 GPkVNRPsLLEIHEQ in AA_permease_N (in vivo and in vitro)
- Smpd3 (sphingomyelin phosphodiesterase 3, neutral): S208 GsIKRTAsVEYKGDG (in vivo, human kinase)
- Smurf1 (SMAD specific E3 ubiquitin protein ligase 1): S148 DRIGGGGsVVDCRGL (in vivo and in vitro)
- Sqstm1 (sequestosome 1): S351 SsKEVDPsTGELQsL (in vivo, human kinase)
- Stbd1 (starch binding domain 1): S167 SVAAkLPsSSLLVDR (in vivo, human kinase)
- Stx16 (syntaxin 16): T7 _MATRRLtDAFLLLR (in vitro, human kinase)
- Tbc1d1 (TBC1 domain family, member 1): S700 KKLHssssVPNFLKF (in vitro, human kinase); S231 RPMRKsFsQPGLRSL (in vitro, human kinase); T499 NRAKRsLtEsLEsIL (in vitro, human kinase); S621 RKLMRYHsVstETPH (in vitro, human kinase); T253 DASLRSStFssFDND (in vitro, human kinase); S660 PRLNPSAssPNFFKY (in vitro, human kinase); T590 AFRRRANtLsHFPVE (in vitro, human kinase); S700 KKLHssssVPNFLKF (in vivo); S231 RPMRKsFsQPGLRSL (in vivo); T499 NRAKRsLtEsLEsIL (in vivo); S621 RKLMRYHsVstETPH (in vivo); T253 DASLRSStFssFDND (in vivo); S660 PRLNPSAssPNFFKY (in vivo); T590 AFRRRANtLsHFPVE (in vivo)
- Tbc1d17 (TBC1 domain family, member 17): S168 RALLRVLsRYLLLAS in PH_RBD (in vivo and in vitro)
- Tbc1d4 (TBC1 domain family, member 4): S595 RMRGRLGsMDsFERA (in vitro); S764 sstCsNEsLNAGGtP (in vitro); S711 PSLHTSFsAPSFTAP (in vitro); S348 QPRRRHAsAPsHVQP in PID (in vitro); S577 AKRsLtssLENIFSr (in vitro)
- Tet2 (tet methylcytosine dioxygenase 2): S97 GGIKRtVsEPSLsGL (in vivo, human kinase); S97 GGIKRtVsEPSLsGL (in vitro)
- Tnni3 (troponin I, cardiac 3): S151 tLRRVRIsADAMMQA in Troponin (in vitro); S23 PAPVRRRssANyRAY in Troponin-I_N (in vitro)
- Tsc2 (TSC complex subunit 2): S1388 QPLSKssssPELQTL (in vivo)
- Ulk1 (unc-51 like kinase 1): S317 SHLASPPsLGEMPQL (in vivo and in vitro, human kinase); S467 sAIRRsGsttPLGFG (in vivo and in vitro, human kinase); S777 TRMFsVGsSSsLGST (in vivo and in vitro, human kinase); S555 GLGCRLHsAPNLSDF (in vivo and in vitro, human kinase); S555 GLGCRLHsAPNLSDF (in vivo)
